Gas6/Axl pathway is activated in chronic liver disease and its targeting reduces fibrosis via hepatic stellate cell inactivation
Gas6/Axl pathway is activated in chronic liver disease and its targeting reduces fibrosis via hepatic stellate cell inactivation. Cristina Bárcena, et al. J Hepatol. ;63(3):670-678. PMC4543529, F6

In a mouse model of chemical-induced liver fibrosis Gas6/Axl signaling is induced. Increased Gas6 extracellular levels stimulate Axl activation in HSCs leading to HSC proliferation and phenotypic transformation via AKT phosphorylation and NF-κB nuclear translocation. Axl genetic deficiency (Axl KO mice) or Axl inhibition by BGB324 blocks fibrogenesis, effectively inhibiting Gas6-induced HSC activation in vitro and reducing experimental liver fibrosis in vivo by eliminating activated HSCs. Therefore, small molecule inhibitors of Axl may be interesting compounds for the medical treatment of chronic liver fibrosis and prevention of HCC development.

Possible Homo sapiens genes, matched automatically to the figure's text: AKT1, NFKB1, GAS6, FUT1, AXL, AKT3, AKT2
